Caption: Main pathways involved in the pathophysiology of HHT. Members of the TGF-β family (mainly BMP9 and 10), bind to specific cell surface type I (R-I) and type II (R-II) receptors. These receptors exhibit serine/threonine kinase activity. The main R-I receptors involved in this pathway are ALK-1 and ALK-5. On the other hand, R-II receptors include TβRII, ActRII, BMPRII. Endoglin is an auxiliary receptor that associates with the ligand, ALK-1/R-II complex, potentiating its action. A soluble form of endoglin (sol-eng) can be generated by proteolysis of the membrane-bound receptor that can sequester ligands (BMP9 or 10) and thus modulate their binding to R-I/R-II receptors. The association between R-I (either ALK-1 or ALK-5) with R-II determines the specificity of ligand signaling. Upon ligand binding, R-II transphosphorylates R-I, which then propagates the signal by phosphorylating the receptor-regulated Smad family of proteins. Once phosphorylated, R-Smads form heteromeric complexes with a cooperating homologue called Co-Smad (Smad4) and translocate to the nucleus where they regulate the transcriptional activity of target genes. In endothelial cells, ALK1 and ALK5 activate signaling two different pathways via Smad1, 5, 8 (ALK1) or Smad2, 3 (ALK5), respectively. The first one promotes transcription of genes related to angiogenesis. The second promotes transcription of genes related to repairing phase. Endoglin, ALK1, Smad4, and BMP9 proteins are encoded by ENG, ACVRL1, MADH4, and GDF2 genes respectively. ActR, activin receptor; BMP, bone morphogenetic protein; BMPR, BMP receptor [,,].
Paper: Hereditary Hemorrhagic Telangiectasia: Genetics, Pathophysiology, Diagnosis, and Management. Adrian Viteri-Noël, et al. J Clin Med. 2022 Sep;11(17):5245. PMC9457069, F1
Pathway figure: Hereditary Hemorrhagic Telangiectasia: Genetics, Pathophysiology, Diagnosis, and Management
